Azi2 (MGI:MGI:1351332)
GO-CAM causal activity model. Organism: Mus musculus.

Annotated activities:
- Azi2 acts in negative regulation of canonical NF-kappaB signal transduction [PMID 10580148]
- Azi2 acts causally upstream of or within tumor necrosis factor production [PMID 23610142]
- Azi2 acts causally upstream of or within interleukin-6 production [PMID 23610142]
- Azi2 acts causally upstream of or within cytokine production [PMID 23610142]
- Azi2 acts causally upstream of or within dendritic cell differentiation [PMID 23610142]
- Azi2 acts causally upstream of or within mitotic cell cycle [PMID 23610142]
- Azi2 acts causally upstream of or within type II interferon production [PMID 23610142]
- Azi2 acts causally upstream of or within dendritic cell proliferation [PMID 23610142]
- Azi2 acts causally upstream of or within T cell activation [PMID 23610142]
- Azi2 has protein binding; input Trim38 [PMID 22539786]
Other statements:
- Azi2 (located in cytoplasm) [PMID 10580148]